L-methionine biosynthesis via salvage pathway in Bacillus cereus (strain ATCC 14579 / DSM 31 / CCUG 7414 / JCM 2152 / NBRC 15305 / NCIMB 9373 / NCTC 2599 / NRRL B-3711)

Class: Amino-acid biosynthesis

Sub-pathway: S-methyl-5-thio-alpha-D-ribose 1-phosphate from S-methyl-5'-thioadenosine (hydrolase route)
Step 1 of 2: 5'-methylthioadenosine/S-adenosylhomocysteine nucleosidase, gene mtnN (BC_4368), UniProt Q812S1, EC 3.2.2.9
  S-adenosyl-L-homocysteine + H2O = S-(5-deoxy-D-ribos-5-yl)-L-homocysteine + adenine [RHEA:17805]
  S-methyl-5'-thioadenosine + H2O = 5-(methylsulfanyl)-D-ribose + adenine [RHEA:13617]
  5'-deoxyadenosine + H2O => 5-deoxy-D-ribose + adenine [RHEA:29859]
  Function: Catalyzes the irreversible cleavage of the glycosidic bond in both 5'-methylthioadenosine (MTA) and S-adenosylhomocysteine (SAH/AdoHcy) to adenine and the corresponding thioribose, 5'-methylthioribose and S-ribosylhomocysteine, respectively. Also cleaves 5'-deoxyadenosine, a toxic by-product of radical S-adenosylmethionine (SAM) enzymes, into 5-deoxyribose and adenine.
  Evidence for the pathway: by sequence model
Step 2 of 2: Methylthioribose kinase, gene mtnK (BC_4033), UniProt Q819F1, EC 2.7.1.100
  5-(methylsulfanyl)-D-ribose + ATP = 5-(methylsulfanyl)-alpha-D-ribose 1-phosphate + ADP + H(+) [RHEA:22312]
  Function: Catalyzes the phosphorylation of methylthioribose into methylthioribose-1-phosphate.
  Evidence for the pathway: by sequence model

Sub-pathway: L-methionine from S-methyl-5-thio-alpha-D-ribose 1-phosphate
Step 1 of 6: Methylthioribose-1-phosphate isomerase, gene mtnA (BC_4032), UniProt Q819F2, EC 5.3.1.23
  5-(methylsulfanyl)-alpha-D-ribose 1-phosphate = 5-(methylsulfanyl)-D-ribulose 1-phosphate [RHEA:19989]
  Function: Catalyzes the interconversion of methylthioribose-1-phosphate (MTR-1-P) into methylthioribulose-1-phosphate (MTRu-1-P).
  Evidence for the pathway: by sequence model
Step 2 of 6: Methylthioribulose-1-phosphate dehydratase, gene mtnB (BC_4038), UniProt Q819E6, EC 4.2.1.109
  5-(methylsulfanyl)-D-ribulose 1-phosphate = 5-methylsulfanyl-2,3-dioxopentyl phosphate + H2O [RHEA:15549]
  Cofactors: Zn(2+)
  Function: Catalyzes the dehydration of methylthioribulose-1-phosphate (MTRu-1-P) into 2,3-diketo-5-methylthiopentyl-1-phosphate (DK-MTP-1-P).
  Evidence for the pathway: by sequence model
Step 3 of 6: 2,3-diketo-5-methylthiopentyl-1-phosphate enolase, gene mtnW (BC_4036), UniProt Q819E8, EC 5.3.2.5
  5-methylsulfanyl-2,3-dioxopentyl phosphate = 2-hydroxy-5-methylsulfanyl-3-oxopent-1-enyl phosphate [RHEA:18769]
  Cofactors: Mg(2+)
  Function: Catalyzes the enolization of 2,3-diketo-5-methylthiopentyl-1-phosphate (DK-MTP-1-P) into 2-hydroxy-3-keto-5-methylthiopentenyl-1-phosphate (HK-MTPenyl-1-P).
  Evidence for the pathway: by sequence model
Step 4 of 6: 2-hydroxy-3-keto-5-methylthiopentenyl-1-phosphate phosphatase, gene mtnX (BC_4037), UniProt Q819E7, EC 3.1.3.87
  2-hydroxy-5-methylsulfanyl-3-oxopent-1-enyl phosphate + H2O = 1,2-dihydroxy-5-(methylsulfanyl)pent-1-en-3-one + phosphate [RHEA:14481]
  Evidence for the pathway: by sequence model
Step 5 of 6: Acireductone dioxygenase, gene mtnD (BC_4039), UniProt Q819E5, EC 1.13.11.54, 1.13.11.53
  1,2-dihydroxy-5-(methylsulfanyl)pent-1-en-3-one + O2 = 3-(methylsulfanyl)propanoate + CO + formate + 2 H(+) [RHEA:14161]
  1,2-dihydroxy-5-(methylsulfanyl)pent-1-en-3-one + O2 = 4-methylsulfanyl-2-oxobutanoate + formate + 2 H(+) [RHEA:24504]
  Cofactors: Fe(2+), Ni(2+)
  Function: Catalyzes 2 different reactions between oxygen and the acireductone 1,2-dihydroxy-3-keto-5-methylthiopentene (DHK-MTPene) depending upon the metal bound in the active site. Fe-containing acireductone dioxygenase (Fe-ARD) produces formate and 2-keto-4-methylthiobutyrate (KMTB), the alpha-ketoacid precursor of methionine in the methionine recycle pathway. Ni-containing acireductone dioxygenase (Ni-ARD) produces methylthiopropionate, carbon monoxide and formate, and does not lie on the methionine recycle pathway.
  Evidence for the pathway: by sequence model
